RHEA:83599: (1S,4S)-4-[(4-methoxyphenyl)methyl]-2,5-diazaspiro[bicyclo[3.2.1]octane-6,1'-cyclohexan]-4'-one + S-adenosyl-L-methionine = (1S,4S)-4-[(4-methoxyphenyl)methyl]-2-methyl-2,5-diazaspiro[bicyclo[3.2.1]octane-6,1'-cyclohexan]-4'-one + S-adenosyl-L-homocysteine + H(+)

Left side:
- (1S,4S)-4-[(4-methoxyphenyl)methyl]-2,5-diazaspiro[bicyclo[3.2.1]octane-6,1'-cyclohexan]-4'-one [(1S,4S)-4-[(4-methoxyphenyl)methyl]-2,5-diazaspiro[bicyclo[3.2.1]octane-6,1'-cyclohexan]-4'-one(1+)]: CHEBI:233177; formula C19H27N2O2, charge 1; SMILES COc1ccc(C[C@H]2CN[C@@H]3C[NH+]2C2(CCC(=O)CC2)C3)cc1
- S-adenosyl-L-methionine [S-adenosyl-L-methionine zwitterion]: CHEBI:59789; formula C15H23N6O5S, charge 1; SMILES C[S+](CC[C@H]([NH3+])C(=O)[O-])C[C@H]1O[C@@H](n2cnc3c(N)ncnc32)[C@H](O)[C@@H]1O
Right side:
- (1S,4S)-4-[(4-methoxyphenyl)methyl]-2-methyl-2,5-diazaspiro[bicyclo[3.2.1]octane-6,1'-cyclohexan]-4'-one [(1S,4S)-4-[(4-methoxyphenyl)methyl]-2-methyl-2,5-diazaspiro[bicyclo[3.2.1]octane-6,1'-cyclohexan]-4'-one(1+)]: CHEBI:233178; formula C20H29N2O2, charge 1; SMILES COc1ccc(C[C@H]2CN(C)[C@@H]3C[NH+]2C2(CCC(=O)CC2)C3)cc1
- S-adenosyl-L-homocysteine [S-adenosyl-L-homocysteine zwitterion]: CHEBI:57856; formula C14H20N6O5S, charge 0; SMILES Nc1ncnc2c1ncn2[C@@H]1O[C@H](CSCC[C@H]([NH3+])C(=O)[O-])[C@@H](O)[C@H]1O
- H(+) [hydron]: CHEBI:15378; formula H, charge 1; SMILES [H+]
Reaction SMILES (left to right): COC1=CC=C(C[C@H]2CN[C@@H]3C[NH+]2C2(CCC(=O)CC2)C3)C=C1.C[S+](CC[C@H]([NH3+])C(=O)[O-])C[C@H]1O[C@@H](N2C=NC3=C2N=CN=C3N)[C@H](O)[C@@H]1O>>COC1=CC=C(C[C@H]2CN(C)[C@@H]3C[NH+]2C2(CCC(=O)CC2)C3)C=C1.NC1=NC=NC2=C1N=CN2[C@@H]1O[C@H](CSCC[C@H]([NH3+])C(=O)[O-])[C@@H](O)[C@H]1O.[H+]
Status: approved, chemically balanced.

Enzymes curated in Swiss-Prot (1 proteins, 1 organisms):
- Cladobotryum sp: FrzE, N-methyltransferase FrzE (A0A7T8F1L3; physiological direction left-to-right; experimental; PMID:33372776)

Literature: PMID:33372776
